2,3-hexanedione
Canis lupus familiaris, Comparative Toxicogenomics Database, MeSH C043231

Interactions in context:
- DHRS4 protein results in increased reduction of 2,3-hexanedione (PMID 17827741)
